Organism: Metarhizium majus ARSEF 297
Core enzymes: TC (Class1)

Genes, in cluster order
- MajBTPSL (MAJ_08936; KID95099.1; 355 aa, +): terpene synthase MajBTPSL

References: PMID 31239482, doi:10.1038/s41598-019-45532-1

The cluster makes sesquiterpenes (FunBGCs FBGC00440).